Tretinoin (part 13 of 15)
Homo sapiens, Comparative Toxicogenomics Database, MeSH D014212

- anacardic acid inhibits the reaction [Tretinoin results in decreased cell population proliferation], in Blood, Cell Line, Tumor (PMID 24819975)
- Arsenic Trioxide promotes the reaction [Tretinoin results in decreased cell population proliferation], in Bone Marrow, Myeloid Cells, Cell Line, Tumor (PMID 16107885)
- benzoylcarbonyl-aspartyl-glutamyl-valyl-aspartyl-fluoromethyl ketone inhibits the reaction [[Tretinoin co-treated with 4-methylhistamine] results in decreased cell population proliferation], in HL-60 Cells (PMID 27368152)
- benzoylcarbonyl-aspartyl-glutamyl-valyl-aspartyl-fluoromethyl ketone inhibits the reaction [[Tretinoin co-treated with Clozapine] results in decreased cell population proliferation], in HL-60 Cells (PMID 27368152)
- Curcumin inhibits the reaction [Tretinoin results in decreased cell population proliferation], in Retina, Cell Line, Tumor (PMID 12795836)
- Curcumin promotes the reaction [Tretinoin results in decreased cell population proliferation], in HL-60 Cells (PMID 9112257)
- ginkgolic acid inhibits the reaction [Tretinoin affects cell population proliferation], in Bone and Bones, Cell Line, Tumor (PMID 24819975)
- ginkgolic acid inhibits the reaction [Tretinoin results in decreased cell population proliferation], in HL-60 Cells (PMID 24819975)
- ginkgolic acid inhibits the reaction [Tretinoin results in decreased cell population proliferation], in Blood, Cell Line, Tumor (PMID 24819975)
- HSF1 protein affects the reaction [[sodium arsenite co-treated with Tretinoin] results in decreased cell population proliferation], in MCF-7 Cells (PMID 30309986)
- HSF1 protein affects the reaction [Tretinoin results in decreased cell population proliferation], in MCF-7 Cells (PMID 30309986)
- [IDH1 protein affects the susceptibility to Tretinoin] which affects cell population proliferation, in HL-60 Cells (PMID 26951332)
- [IDH1 protein affects the susceptibility to Tretinoin] which affects cell population proliferation, in Blood, Cell Line, Tumor (PMID 26951332)
- [IDH1 protein affects the susceptibility to Tretinoin] which affects cell population proliferation, in Blood, Tumor Cells, Cultured (PMID 26951332)
- NR4A1 protein promotes the reaction [Tretinoin results in decreased cell population proliferation], in Stomach, Cell Line, Tumor (PMID 12376465)
- [R 115866 results in decreased activity of CYP26B1 protein] promotes the reaction [Tretinoin results in decreased cell population proliferation], in Aorta, Muscle, Smooth, Vascular, Cells, Cultured (PMID 20606468)
- Ro 41-5253 inhibits the reaction [Tretinoin promotes the reaction [CPG-oligonucleotide results in increased cell population proliferation]], in B-Lymphocytes, Cells, Cultured (PMID 17209053)
- Ro 41-5253 inhibits the reaction [Tretinoin promotes the reaction [Tetradecanoylphorbol Acetate results in increased cell population proliferation]], in T-Lymphocytes, Cells, Cultured (PMID 12421932)
- Ro 41-5253 inhibits the reaction [Tretinoin results in decreased cell population proliferation], in B-Lymphocytes, Tumor Cells, Cultured (PMID 9342185)
- SMAD3 protein inhibits the reaction [Tretinoin results in decreased cell population proliferation], in Palate, Mesoderm, Cells, Cultured (PMID 24374174)
- sodium arsenite affects the reaction [HSF1 protein affects the reaction [Tretinoin results in decreased cell population proliferation]], in MCF-7 Cells (PMID 30309986)
- [sodium arsenite co-treated with Tretinoin] results in decreased cell population proliferation, in MCF-7 Cells (PMID 30309986)
- TGFB3 protein inhibits the reaction [Tretinoin results in decreased cell population proliferation], in Palate, Mesoderm, Cells, Cultured (PMID 24374174)
- thioperamide inhibits the reaction [[Tretinoin co-treated with 4-methylhistamine] results in decreased cell population proliferation], in HL-60 Cells (PMID 27368152)
- thioperamide inhibits the reaction [[Tretinoin co-treated with Clozapine] results in decreased cell population proliferation], in HL-60 Cells (PMID 27368152)
- Tretinoin affects cell population proliferation, in Bone and Bones, Cell Line, Tumor (PMID 24819975)
- Tretinoin affects the reaction [HDAC3 protein affects cell population proliferation], in Spleen, Blood, Cell Line, Tumor (PMID 36894687)
- [Tretinoin co-treated with 4-methylhistamine] results in decreased cell population proliferation, in HL-60 Cells (PMID 27368152)
- [Tretinoin co-treated with Arsenic Trioxide] results in decreased cell population proliferation, in Cell Line, Tumor (PMID 21924320)
- [Tretinoin co-treated with Clozapine] results in decreased cell population proliferation, in HL-60 Cells (PMID 27368152)
- [Tretinoin co-treated with Dimethyl Sulfoxide] results in increased cell population proliferation, in HL-60 Cells (PMID 26330309)
- [Tretinoin co-treated with Doxorubicin] results in decreased cell population proliferation, in HL-60 Cells (PMID 27368152)
- [Tretinoin co-treated with PML gene mutant form] results in decreased cell population proliferation, in Myeloid Cells, Cell Line, Tumor (PMID 8703836)
- [Tretinoin co-treated with RARA gene mutant form] results in decreased cell population proliferation, in Myeloid Cells, Cell Line, Tumor (PMID 8703836)
- [Tretinoin co-treated with RGFP966] results in decreased cell population proliferation, in Spleen, Blood, Cell Line, Tumor (PMID 36894687)
- [Tretinoin co-treated with Triiodothyronine] results in decreased cell population proliferation, in Erythroblasts, Cells, Cultured (PMID 9088934)
- Tretinoin promotes the reaction [Arsenic Trioxide results in decreased cell population proliferation], in Mammary Glands, Human, Cell Line, Tumor (PMID 16237756)
- Tretinoin promotes the reaction [Arsenic Trioxide results in decreased cell population proliferation], in Lung, Cell Line, Tumor (PMID 16237756)
- Tretinoin promotes the reaction [Arsenic Trioxide results in decreased cell population proliferation], in Hep G2 Cells (PMID 16237756)
- Tretinoin promotes the reaction [CD28 protein results in increased cell population proliferation], in T-Lymphocytes, Cells, Cultured (PMID 12421932)
- Tretinoin promotes the reaction [CD3E protein results in increased cell population proliferation], in T-Lymphocytes, Cells, Cultured (PMID 12421932)
- Tretinoin promotes the reaction [Cisplatin results in decreased cell population proliferation], in Pancreas, Cell Line, Tumor (PMID 11590323)
- Tretinoin promotes the reaction [Curcumin results in decreased cell population proliferation], in HL-60 Cells (PMID 9112257)
- Tretinoin promotes the reaction [Gemcitabine results in decreased cell population proliferation], in Pancreas, Cell Line, Tumor (PMID 11590323)
- Tretinoin promotes the reaction [(+)-JQ1 compound results in decreased cell population proliferation], in Mast Cells, Cell Line, Tumor (PMID 26055303)
- Tretinoin promotes the reaction [Rosiglitazone results in decreased cell population proliferation], in Myeloid Cells, Cell Line, Tumor (PMID 19731824)
- Tretinoin promotes the reaction [[Tetradecanoylphorbol Acetate co-treated with Ionomycin] results in increased cell population proliferation], in T-Lymphocytes, Cells, Cultured (PMID 12421932)
- Tretinoin promotes the reaction [Tetradecanoylphorbol Acetate results in increased cell population proliferation], in T-Lymphocytes, Cells, Cultured (PMID 12421932)
- Tretinoin results in decreased cell population proliferation, in Neuroglia, Cell Line, Tumor (PMID 16947022, 18098270, 19001730)
- Tretinoin results in decreased cell population proliferation, in HL-60 Cells (PMID 24819975, 28961318, 9112257)
- Tretinoin results in decreased cell population proliferation, in Lung, Epithelial Cells (PMID 9607596)
- Tretinoin results in decreased cell population proliferation, in Mammary Glands, Human, Cell Line, Tumor (PMID 12042460, 14592536, 3229553)
- Tretinoin results in decreased cell population proliferation, in Hepatocytes, Cell Line, Tumor (PMID 11718225, 17051635)
- Tretinoin results in decreased cell population proliferation, in Stomach, Cell Line, Tumor (PMID 12376465, 14592536)
- Tretinoin results in decreased cell population proliferation, in Skin, Tumor Cells, Cultured (PMID 12584166)
- Tretinoin results in decreased cell population proliferation, in Retina, Cell Line, Tumor (PMID 12795836)
- Tretinoin results in decreased cell population proliferation, in Granulocyte Precursor Cells, Tumor Cells, Cultured (PMID 14646545)
- Tretinoin results in decreased cell population proliferation, in Trophoblasts, Cell Line, Tumor (PMID 16461808)
- Tretinoin results in decreased cell population proliferation, in Epidermis, Cell Line, Tumor (PMID 18359678)
- Tretinoin results in decreased cell population proliferation, in Keratinocytes, Cells, Cultured (PMID 18359678)
- Tretinoin results in decreased cell population proliferation, in Neurons, Cell Line, Tumor (PMID 20576349)
- Tretinoin results in decreased cell population proliferation, in Ovary, Cell Line, Tumor (PMID 10383914, 9168803)
- Tretinoin results in decreased cell population proliferation, in Myeloid Cells, Tumor Cells, Cultured (PMID 15621810)
- Tretinoin results in decreased cell population proliferation, in Muscles, Cell Line, Tumor (PMID 16283617)
- Tretinoin results in decreased cell population proliferation, in Erythroblasts, Cells, Cultured (PMID 9088934)
- Tretinoin results in decreased cell population proliferation, in B-Lymphocytes, Tumor Cells, Cultured (PMID 9342185)
- Tretinoin results in decreased cell population proliferation, in Keratinocytes, Cell Line (PMID 11214822)
- Tretinoin results in decreased cell population proliferation, in Mast Cells, Cell Line, Tumor (PMID 12578730)
- Tretinoin results in decreased cell population proliferation, in Neural Plate, Cell Line, Tumor (PMID 14519626)
- Tretinoin results in decreased cell population proliferation, in Pancreas, Cell Line, Tumor (PMID 15914280)
- Tretinoin results in decreased cell population proliferation, in Skin, Cell Line, Tumor (PMID 20629322)
- Tretinoin results in decreased cell population proliferation, in Gastrointestinal Tract, Stromal Cells, Cell Line, Tumor (PMID 21159206)
- Tretinoin results in decreased cell population proliferation, in Bone Marrow, Myeloid Cells, Cell Line, Tumor (PMID 16107885)
- Tretinoin results in decreased cell population proliferation, in Cell Line, Tumor (PMID 21924320)
- Tretinoin results in decreased cell population proliferation, in Palate, Mesoderm, Cells, Cultured (PMID 24374174)
- Tretinoin results in decreased cell population proliferation, in Neural Stem Cells, Cell Line (PMID 22634143)
- Tretinoin results in decreased cell population proliferation, in Blood, Cell Line, Tumor (PMID 24819975, 28961318)
- Tretinoin results in decreased cell population proliferation, in MCF-7 Cells (PMID 30309986)
- Tretinoin results in decreased cell population proliferation, in Cervix Uteri, Cell Line, Tumor (PMID 38251951)
- Tretinoin results in decreased cell population proliferation, in Spleen, Blood, Cell Line, Tumor (PMID 36894687)
- [Tretinoin results in decreased expression of MYC mRNA] which results in decreased cell population proliferation, in Lung, Cell Line, Tumor (PMID 10984118)
- Tretinoin results in increased cell population proliferation, in Keratinocytes, Cells, Cultured (PMID 8950452)
- Tretinoin results in increased cell population proliferation, in T-Lymphocytes, Cells, Cultured (PMID 14978018)
- [Tretinoin results in increased expression of PFN1 protein] which results in decreased cell population proliferation, in Hepatocytes, Cell Line, Tumor (PMID 17051635)
- [Tretinoin results in increased susceptibility to Clozapine] which results in decreased cell population proliferation, in HL-60 Cells (PMID 27368152)
- [Troglitazone co-treated with Tretinoin] results in decreased cell population proliferation, in Mammary Glands, Human, Cell Line, Tumor (PMID 9671760)
- CD2665 inhibits the reaction [Tretinoin affects cellular component organization], in Bone and Bones, Cell Line, Tumor (PMID 35483669)
- Quinolines analog inhibits the reaction [Tretinoin affects cellular component organization], in Bone and Bones, Cell Line, Tumor (PMID 35483669)
- Tretinoin affects cellular component organization, in Bone and Bones, Cell Line, Tumor (PMID 35483669)
- Acetylcysteine inhibits the reaction [[alpha-pyrrolidinononanophenone analog co-treated with Tretinoin] results in decreased cellular metabolic process], in Neurons, Cell Line, Tumor (PMID 38040126)
- [alpha-pyrrolidinononanophenone analog co-treated with Tretinoin] results in decreased cellular metabolic process, in Neurons, Cell Line, Tumor (PMID 38040126)
- ARHGDIB protein inhibits the reaction [Tretinoin results in decreased cellular metabolic process], in HL-60 Cells (PMID 36793247)
- [BDNF protein co-treated with Tretinoin] affects the reaction [Chromium results in decreased cellular metabolic process], in Neurons, Cell Line, Tumor (PMID 31953414)
- [bemcentinib co-treated with Tretinoin] results in decreased cellular metabolic process, in Granulocyte Precursor Cells, Cell Line, Tumor (PMID 34140003)
- [EEF1A2 protein co-treated with Tretinoin] affects cellular metabolic process, in Neurons, Cell Line, Tumor (PMID 35594436)
- [lead acetate results in increased abundance of Lead] promotes the reaction [[Tretinoin co-treated with APP protein co-treated with APP protein modified form] results in decreased cellular metabolic process], in Neurons, Cell Line, Tumor (PMID 31843630)
- [lead acetate results in increased abundance of Lead] promotes the reaction [[Tretinoin co-treated with APP protein modified form] results in decreased cellular metabolic process], in Neurons, Cell Line, Tumor (PMID 31843630)
- [lead acetate results in increased abundance of Lead] promotes the reaction [[Tretinoin co-treated with APP protein] results in decreased cellular metabolic process], in Neurons, Cell Line, Tumor (PMID 31843630)
- [[lead acetate results in increased abundance of Lead] which co-treated with Tretinoin] results in decreased cellular metabolic process, in Neurons, Cell Line, Tumor (PMID 31843630)
- sulforaphane promotes the reaction [[alpha-pyrrolidinononanophenone analog co-treated with Tretinoin] results in decreased cellular metabolic process], in Neurons, Cell Line, Tumor (PMID 38040126)
- Tretinoin affects the reaction [[HNRNPK protein affects the susceptibility to Puromycin] which affects cellular metabolic process], in Bone Marrow, Cell Line, Tumor (PMID 34058077)
- [Tretinoin co-treated with 1-Methyl-4-phenylpyridinium] results in decreased cellular metabolic process, in Neurons, Cell Line, Tumor (PMID 35594436)
- [Tretinoin co-treated with APP protein co-treated with APP protein modified form] results in decreased cellular metabolic process, in Neurons, Cell Line, Tumor (PMID 31843630)
- [Tretinoin co-treated with APP protein modified form] results in decreased cellular metabolic process, in Neurons, Cell Line, Tumor (PMID 31843630)
- [Tretinoin co-treated with APP protein] results in decreased cellular metabolic process, in Neurons, Cell Line, Tumor (PMID 31843630)
- [Tretinoin co-treated with [HNRNPK protein affects the susceptibility to Puromycin]] results in decreased cellular metabolic process, in Bone Marrow, Cell Line, Tumor (PMID 34058077)
- [Tretinoin co-treated with sulforaphane] results in increased cellular metabolic process, in Neurons, Cell Line, Tumor (PMID 38040126)
- Tretinoin inhibits the reaction [perfluorooctanoic acid results in decreased cellular metabolic process], in Granulosa Cells, Cell Line (PMID 32971237)
- Tretinoin inhibits the reaction [perfluorooctanoic acid results in decreased cellular metabolic process], in Granulosa Cells, Cells, Cultured (PMID 32971237)
- Tretinoin inhibits the reaction [U 0126 results in decreased cellular metabolic process], in Bone Marrow, Cell Line, Tumor (PMID 34058077)
- Tretinoin promotes the reaction [Daunorubicin results in decreased cellular metabolic process], in HCT116 Cells (PMID 32588086)
- Tretinoin results in decreased cellular metabolic process, in Keratinocytes, Cells, Cultured (PMID 25240866)
- Tretinoin results in decreased cellular metabolic process, in Melanocytes, Cells, Cultured (PMID 24451020)
- Tretinoin results in decreased cellular metabolic process, in HL-60 Cells (PMID 36793247)
- Tretinoin results in decreased cellular metabolic process, in Granulocyte Precursor Cells, Cell Line, Tumor (PMID 34140003)
- Tretinoin results in decreased cellular metabolic process, in Cervix Uteri, Cell Line, Tumor (PMID 38251951)
- Tretinoin affects cellular respiration, in Bone Marrow Cells, Cell Line, Tumor (PMID 33167477)
- CYP26A1 protein inhibits the reaction [Tretinoin results in increased cellular response to gamma radiation], in HeLa Cells (PMID 15703382)
- CYP26A1 protein inhibits the reaction [[Tretinoin results in increased cellular response to gamma radiation] which results in increased positive regulation of apoptotic process], in HeLa Cells (PMID 15703382)
- Tretinoin results in increased cellular response to gamma radiation, in HeLa Cells (PMID 15703382)
- [Tretinoin results in increased cellular response to gamma radiation] which results in increased positive regulation of apoptotic process, in HeLa Cells (PMID 15703382)
- 2-(2-amino-3-methoxyphenyl)-4H-1-benzopyran-4-one inhibits the reaction [Tretinoin results in decreased cholesterol homeostasis], in Hepatocytes, Cell Line, Tumor (PMID 30709899)
- 2-(2-amino-3-methoxyphenyl)-4H-1-benzopyran-4-one inhibits the reaction [[Tretinoin results in decreased cholesterol homeostasis] which results in increased abundance of Cholesterol], in Hepatocytes, Cell Line, Tumor (PMID 30709899)
- Fenofibrate inhibits the reaction [[Tretinoin co-treated with Arsenic Trioxide] results in decreased cholesterol homeostasis], in Serum (PMID 32929351)
- Fenofibrate inhibits the reaction [[[Tretinoin co-treated with Arsenic Trioxide] results in decreased cholesterol homeostasis] which results in increased abundance of Cholesterol], in Serum (PMID 32929351)
- pyrazolanthrone inhibits the reaction [Tretinoin results in decreased cholesterol homeostasis], in Hepatocytes, Cell Line, Tumor (PMID 30709899)
- pyrazolanthrone inhibits the reaction [[Tretinoin results in decreased cholesterol homeostasis] which results in increased abundance of Cholesterol], in Hepatocytes, Cell Line, Tumor (PMID 30709899)
- [Tretinoin co-treated with Arsenic Trioxide co-treated with Fenofibrate] results in increased cholesterol homeostasis, in Serum (PMID 32929351)
- [[Tretinoin co-treated with Arsenic Trioxide co-treated with Fenofibrate] results in increased cholesterol homeostasis] which results in decreased abundance of Cholesterol, in Serum (PMID 32929351)
- [Tretinoin co-treated with Arsenic Trioxide] results in decreased cholesterol homeostasis, in Serum (PMID 32929351)
- [[Tretinoin co-treated with Arsenic Trioxide] results in decreased cholesterol homeostasis] which results in increased abundance of Cholesterol, in Serum (PMID 32929351)
- Tretinoin results in decreased cholesterol homeostasis, in Hepatocytes, Cell Line, Tumor (PMID 30709899)
- [Tretinoin results in decreased cholesterol homeostasis] which results in increased abundance of Cholesterol, in Hepatocytes, Cell Line, Tumor (PMID 30709899)
- [Tretinoin co-treated with BMP4 protein] affects chromatin remodeling, in Embryonic Stem Cells (PMID 30397335)
- [[Tretinoin co-treated with BMP4 protein] affects chromatin remodeling] which affects the activity of TP63 protein, in Embryonic Stem Cells (PMID 30397335)
- [[[Tretinoin co-treated with BMP4 protein] affects chromatin remodeling] which affects the activity of TP63 protein] which results in increased positive regulation of histone H3-K27 trimethylation, in Embryonic Stem Cells (PMID 30397335)
- Tretinoin results in increased dendrite extension, in Neurons, Cell Line, Tumor (PMID 14599456)
- [Chir 99021 co-treated with BMP4 protein co-treated with FGF10 protein co-treated with FGF7 protein co-treated with Tretinoin] results in increased determination of ventral identity, in Pharynx, Endoderm, Pluripotent Stem Cells (PMID 35267148)
- Tretinoin results in increased developmental process, in Lung, Cell Line, Tumor (PMID 26498558)
- [Tretinoin co-treated with Tetradecanoylphorbol Acetate] results in increased dopaminergic neuron differentiation, in Neurons, Cell Line, Tumor (PMID 30529163)
- Tretinoin affects endodermal cell differentiation, in Pluripotent Stem Cells (PMID 31600526)
- [Tretinoin co-treated with Dimethyl Sulfoxide] results in decreased G2/M transition of mitotic cell cycle, in HL-60 Cells (PMID 26330309)
- Tretinoin affects gap junction channel activity, in Granulosa Cells, Cell Line (PMID 32971237)
- [Tretinoin affects gap junction channel activity] which results in increased transport of lucifer yellow, in Granulosa Cells, Cell Line (PMID 32971237)
- Tretinoin inhibits the reaction [[perfluorooctanoic acid affects gap junction channel activity] which results in decreased transport of lucifer yellow], in Granulosa Cells, Cell Line (PMID 32971237)
- alpha-pyrrolidinononanophenone analog promotes the reaction [[Tretinoin affects glutathione metabolic process] which results in decreased abundance of Glutathione], in Neurons, Cell Line, Tumor (PMID 38040126)
- RARA gene mutant form inhibits the reaction [Tretinoin inhibits the reaction [Arsenic Trioxide affects glutathione metabolic process]], in Myeloid Progenitor Cells, Cell Line, Tumor (PMID 25003661)
- RARA gene mutant form inhibits the reaction [Tretinoin inhibits the reaction [[Arsenic Trioxide affects glutathione metabolic process] which results in increased abundance of Glutathione]], in Myeloid Progenitor Cells, Cell Line, Tumor (PMID 25003661)
- Tretinoin affects glutathione metabolic process, in Neurons, Cell Line, Tumor (PMID 38040126)
- [Tretinoin affects glutathione metabolic process] which results in decreased abundance of Glutathione, in Neurons, Cell Line, Tumor (PMID 38040126)
- Tretinoin inhibits the reaction [Arsenic Trioxide affects glutathione metabolic process], in Myeloid Progenitor Cells, Cell Line, Tumor (PMID 25003661)
- Tretinoin inhibits the reaction [[Arsenic Trioxide affects glutathione metabolic process] which results in increased abundance of Glutathione], in Myeloid Progenitor Cells, Cell Line, Tumor (PMID 25003661)
- Tretinoin results in increased glycolytic process, in Bone Marrow Cells, Cell Line, Tumor (PMID 33167477)
- [Tretinoin results in increased granulocyte differentiation] which results in increased glycolytic process, in Bone Marrow Cells, Cell Line, Tumor (PMID 33167477)
- Tretinoin results in increased granulocyte activation, in Bone Marrow Cells, Cell Line, Tumor (PMID 33167477)
- [Tretinoin results in increased granulocyte activation] which results in increased abundance of Reactive Oxygen Species, in Bone Marrow Cells, Cell Line, Tumor (PMID 33167477)
- 2,4,5,2',4',5'-hexachlorobiphenyl inhibits the reaction [[Tretinoin co-treated with Dimethyl Sulfoxide] results in increased granulocyte differentiation], in HL-60 Cells (PMID 26330309)
- 2-bromopalmitate promotes the reaction [[Arsenic Trioxide co-treated with Tretinoin] results in increased granulocyte differentiation], in Blood, Cell Line, Tumor (PMID 30076181)
- 2-bromopalmitate promotes the reaction [Tretinoin results in increased granulocyte differentiation], in Blood, Cell Line, Tumor (PMID 30076181)
- 2-bromopalmitate promotes the reaction [Tretinoin results in increased granulocyte differentiation], in HL-60 Cells (PMID 30076181)
- 2-bromopalmitate promotes the reaction [Tretinoin results in increased granulocyte differentiation], in Blood, Tumor Cells, Cultured (PMID 30076181)
- [2-bromopalmitate results in increased susceptibility to Tretinoin] which results in increased granulocyte differentiation, in Blood, Cell Line, Tumor (PMID 30076181)
- 3,4,5,3',4'-pentachlorobiphenyl inhibits the reaction [[Tretinoin co-treated with Dimethyl Sulfoxide] results in increased granulocyte differentiation], in HL-60 Cells (PMID 26330309)
- AGI-5198 inhibits the reaction [[IDH1 protein affects the susceptibility to Tretinoin] which affects granulocyte differentiation], in Blood, Tumor Cells, Cultured (PMID 26951332)
- AGI-5198 inhibits the reaction [[IDH1 protein affects the susceptibility to Tretinoin] which affects granulocyte differentiation], in HL-60 Cells (PMID 26951332)
- alpha-hydroxyglutarate analog promotes the reaction [[IDH1 protein affects the susceptibility to Tretinoin] which affects granulocyte differentiation], in Blood, Tumor Cells, Cultured (PMID 26951332)
- alpha-hydroxyglutarate analog promotes the reaction [[IDH1 protein affects the susceptibility to Tretinoin] which affects granulocyte differentiation], in HL-60 Cells (PMID 26951332)
- [Arsenic Trioxide co-treated with Tretinoin] results in increased granulocyte differentiation, in Blood, Cell Line, Tumor (PMID 30076181)
- [IDH1 protein affects the susceptibility to Tretinoin] which affects granulocyte differentiation, in Blood, Tumor Cells, Cultured (PMID 26951332)
- [IDH1 protein affects the susceptibility to Tretinoin] which affects granulocyte differentiation, in HL-60 Cells (PMID 26951332)
- Ro 41-5253 inhibits the reaction [2-bromopalmitate promotes the reaction [Tretinoin results in increased granulocyte differentiation]], in Blood, Cell Line, Tumor (PMID 30076181)
- Ro 41-5253 inhibits the reaction [Tretinoin results in increased granulocyte differentiation], in Blood, Cell Line, Tumor (PMID 30076181)
- [Tretinoin co-treated with Dimethyl Sulfoxide] results in increased granulocyte differentiation, in HL-60 Cells (PMID 26330309)
- Tretinoin results in increased granulocyte differentiation, in HL-60 Cells (PMID 25915936, 27368152, 30076181)
- Tretinoin results in increased granulocyte differentiation, in Blood, Cell Line, Tumor (PMID 30076181)
- Tretinoin results in increased granulocyte differentiation, in Blood, Tumor Cells, Cultured (PMID 30076181)
- Tretinoin results in increased granulocyte differentiation, in Bone Marrow Cells, Cell Line, Tumor (PMID 33167477)
- [Tretinoin results in increased granulocyte differentiation] which results in increased expression of ITGAM protein, in HL-60 Cells (PMID 27368152)
- Tretinoin results in increased histone H3 acetylation, in Myeloid Progenitor Cells, Cell Line, Tumor (PMID 28053092)
- Tretinoin results in increased histone H3-K36 dimethylation, in Cell Line, Tumor (PMID 26655721)
- Tretinoin results in increased histone H4-K16 acetylation, in Cell Line, Tumor (PMID 26655721)
- Ro 41-5253 inhibits the reaction [Tretinoin results in decreased L-cystine transport], in Induced Pluripotent Stem Cells, Cells, Cultured (PMID 28746836)
- Ro 41-5253 inhibits the reaction [[Tretinoin results in decreased L-cystine transport] which results in decreased import of Cystine], in Induced Pluripotent Stem Cells, Cells, Cultured (PMID 28746836)
- Ro 41-5253 inhibits the reaction [[[Tretinoin results in decreased L-cystine transport] which results in decreased import of Cystine] which results in increased abundance of Cystine], in Induced Pluripotent Stem Cells, Extracellular Fluid (PMID 28746836)
- Tretinoin results in decreased L-cystine transport, in Induced Pluripotent Stem Cells, Cells, Cultured (PMID 28746836)
- [Tretinoin results in decreased L-cystine transport] which results in decreased import of Cystine, in Induced Pluripotent Stem Cells, Cells, Cultured (PMID 28746836)
- [[Tretinoin results in decreased L-cystine transport] which results in decreased import of Cystine] which results in increased abundance of Cystine, in Induced Pluripotent Stem Cells, Extracellular Fluid (PMID 28746836)
- Ro 41-5253 inhibits the reaction [Tretinoin results in decreased L-glutamate transmembrane transport], in Induced Pluripotent Stem Cells, Cells, Cultured (PMID 28746836)
- Ro 41-5253 inhibits the reaction [[Tretinoin results in decreased L-glutamate transmembrane transport] which results in decreased export of Amino Acids], in Induced Pluripotent Stem Cells, Cells, Cultured (PMID 28746836)
